CARTAGENA_SDG4-MUTANT_FLOWER_UP
Arabidopsis thaliana, PlantGSEA

Up-regulated in sdg4 mutant flowers (Table 2 PubmedID:18252252)

Collection: Literature

Genes (108):
- SRO5 (uncharacterized protein)
- AOC3 (allene oxide cyclase 3)
- AAE11 (AMP-dependent synthetase and ligase family protein)
- HSP90.1 (heat shock-like protein)
- AT2G17660 (RPM1-interacting protein 4 (RIN4) family protein)
- XTH18 (xyloglucan endotransglucosylase/hydrolase 18)
- CYP715A1 (cytochrome P450, family 715, subfamily A, polypeptide 1)
- CYP94B1 (cytochrome P450, family 94, subfamily B, polypeptide 1)
- SDG4 (SET domain group 4)
- AT5G48570 (FKBP-type peptidyl-prolyl cis-trans isomerase family protein)
- HHP2 (heptahelical transmembrane protein2)
- EDL3 (EID1-like 3)
- HSFA7A (heat shock transcription factor A7A)
- RGF6 (root meristem growth factor)
- AT2G22880 (VQ motif-containing protein)
- AT4G27657 (uncharacterized protein)
- CSLA01 (cellulose synthase-like A01)
- KDR (basic helix-loop-helix (bHLH) DNA-binding superfamily protein)
- AT5G38130 (HXXXD-type acyl-transferase family protein)
- AT1G70720 (Plant invertase/pectin methylesterase inhibitor superfamily protein)
- AT2G19310 (HSP20-like chaperones superfamily protein)
- AT5G21960 (Integrase-type DNA-binding superfamily protein)
- JAZ7 (jasmonate-zim-domain protein 7)
- JAR1 (Auxin-responsive GH3 family protein)
- CYP704B1 (cytochrome P450, family 704, subfamily B, polypeptide 1)
- AT1G19210 (Integrase-type DNA-binding superfamily protein)
- TSM1 (S-adenosyl-L-methionine-dependent methyltransferases superfamily protein)
- AT5G12110 (elongation factor 1-beta 1)
- Fes1A (Fes1A)
- AT4G29780 (nuclease)
- LTP12 (lipid transfer protein 12)
- BPS3 (BPS1-like protein)
- AT1G56660 (MAEBL domain protein)
- SHT (spermidine hydroxycinnamoyl transferase)
- AT5G02580 (argininosuccinate lyase)
- SWEET14 (Nodulin MtN3 family protein)
- CYP82G1 (cytochrome P450, family 82, subfamily G, polypeptide 1)
- AOS (allene oxide synthase)
- WRKY53 (WRKY family transcription factor)
- AT4G24380 (dihydrofolate reductase)
- ACS6 (1-aminocyclopropane-1-carboxylic acid (acc) synthase 6)
- AT1G52565 (cytochrome P450 family protein)
- AT1G20310 (syringolide-induced protein)
- AT5G50360 (von willebrand factor A domain protein)
- ABCG40 (pleiotropic drug resistance 12)
- JAZ10 (jasmonate-zim-domain protein 10)
- OPCL1 (OPC-8:0 CoA ligase1)
- LOX4 (PLAT/LH2 domain-containing lipoxygenase family protein)
- SR45a (RNA-binding (RRM/RBD/RNP motifs) family protein)
- HSP70T-2 (heat-shock protein 70T-2)
- AT1G70130 (Concanavalin A-like lectin protein kinase family protein)
- AT5G26220 (ChaC-like family protein)
- AT5G50335 (uncharacterized protein)
- CML37 (calmodulin like 37)
- AT4G14020 (Rapid alkalinization factor (RALF) family protein)
- AT3G06890 (uncharacterized protein)
- GSTU5 (glutathione S-transferase tau 5)
- CYP94C1 (cytochrome P450, family 94, subfamily C, polypeptide 1)
- AT1G07400 (HSP20-like chaperones superfamily protein)
- AT2G20560 (DNAJ heat shock family protein)
- AT1G59860 (HSP20-like chaperones superfamily protein)
- AT3G01830 (Calcium-binding EF-hand family protein)
- ERF13 (ethylene-responsive element binding factor 13)
- JAZ1 (jasmonate-zim-domain protein 1)
- HSP101 (heat shock protein 101)
- PDX1.2 (pyridoxine biosynthesis 1.2)
- ELIP1 (Chlorophyll A-B binding family protein)
- WRKY40 (WRKY DNA-binding protein 40)
- AT1G14200 (RING/U-box superfamily protein)
- DREB2A (DRE-binding protein 2A)
- MBF1C (multiprotein bridging factor 1C)
- HSP70 (heat shock protein 70)
- AT3G02840 (ARM repeat superfamily protein)
- AT4G27654 (uncharacterized protein)
- HSFA2 (heat shock transcription factor A2)
- AtIPCS1 (Inositol phosphorylceramide synthase 1)
- AT2G29500 (HSP20-like chaperones superfamily protein)
- MLO12 (Seven transmembrane MLO family protein)
- AT5G19230 (Glycoprotein membrane precursor GPI-anchored)
- AT3G17130 (Plant invertase/pectin methylesterase inhibitor superfamily protein)
- BAG6 (BCL-2-associated athanogene 6)
- NCED3 (nine-cis-epoxycarotenoid dioxygenase 3)
- JAZ5 (jasmonate-zim-domain protein 5)
- OPR3 (oxophytodienoate-reductase 3)
- HB-12 (homeobox 12)
- AT1G78070 (Transducin/WD40 repeat-like superfamily protein)
- AT3G14200 (Chaperone DnaJ-domain superfamily protein)
- AT2G24600 (Ankyrin repeat family protein)
- AT5G07420 (Pectin lyase-like superfamily protein)
- AT1G54050 (HSP20-like chaperones superfamily protein)
- RRTF1 (redox responsive transcription factor 1)
- LEA7 (Late embryogenesis abundant protein (LEA) family protein)
- JAZ8 (jasmonate-zim-domain protein 8)
- RHL41 (C2H2-type zinc finger family protein)
- GRX480 (Thioredoxin superfamily protein)
- GA2OX6 (gibberellin 2-oxidase 6)
- AT1G66080 (hikeshi-like protein)
- DIP2 (E3 ubiquitin-protein ligase)
- Hop3 (stress-inducible protein)
- CYP94B3 (cytochrome P450, family 94, subfamily B, polypeptide 3)
- TPS10 (trehalose phosphate synthase)
- AT5G45950 (GDSL-like Lipase/Acylhydrolase superfamily protein)
- AT1G66090 (Disease resistance protein (TIR-NBS class))
- AT3G07090 (PPPDE putative thiol peptidase family protein)
- DDF1 (Integrase-type DNA-binding superfamily protein)
- AT5G16960 (Zinc-binding dehydrogenase family protein)
- ORA47 (Integrase-type DNA-binding superfamily protein)
- AT5G10695 (methionyl-tRNA synthetase)
